MNXR105851: Y+LAT2 Utilized transport

Reaction: L-histidine (MNXM1107769) [side 1] + Na(+) (MNXM27) [side 2] + L-tryptophan (MNXM741553) [side 2] = L-histidine (MNXM1107769) [side 2] + Na(+) (MNXM27) [side 1] + L-tryptophan (MNXM741553) [side 1]
Mass and charge balanced. Transport between compartments.
Compounds:
- L-histidine (MNXM1107769; chebi:57595), C6H9N3O2, charge 0, SMILES [NH3+][C@@H](CC1=CNC=N1)C(=O)[O-]
- Na(+) (MNXM27; chebi:29101), Na, charge 1, SMILES [Na+]
- L-tryptophan (MNXM741553; chebi:57912), C11H12N2O2, charge 0, SMILES [NH3+][C@@H](CC1=CNC2=C1C=CC=C2)C(=O)[O-]

The same reaction in each source database:
- BiGG r1940 (Y+LAT2 Utilized transport): Sodium [cytosol] + L-Tryptophan [cytosol] + L-Histidine [extracellular] = L-Histidine [cytosol] + Sodium [extracellular] + L-Tryptophan [extracellular]
- VMH r1940: Sodium [extracellular] + L-histidine [cytosol] + L-tryptophan [extracellular] => Sodium [cytosol] + L-histidine [extracellular] + L-tryptophan [cytosol]
